# Hmgcs2, 3-hydroxy-3-methylglutaryl-CoA synthase 2 (mitochondrial) (Rattus norvegicus)

Lipid-related gene in the LIPID MAPS Proteome Database (LMP012408). Gene ID 24450. UniProt Q68G44.

Synonyms: Hmgcs1; Mt3h3mg;
Map Location: 2q34
Summary: HMG-CoA cycle enzyme that catalyzes a step in ketone-body biosynthesis [RGD, Feb 2006]
KEGG pathways: Butanoate metabolism; C5 isoprenoid biosynthesis, mevalonate pathway; Metabolic pathways; PPAR signaling pathway; Synthesis and degradation of ketone bodies; Terpenoid backbone biosynthesis; Valine, leucine and isoleucine degradation
Reactome pathways: Fatty acid, triacylglycerol, and ketone body metabolism; Ketone body metabolism; Metabolism; Metabolism of lipids and lipoproteins; PPARA activates gene expression; Regulation of lipid metabolism by Peroxisome proliferator-activated receptor alpha (PPARalpha); Synthesis of Ketone Bodies
GO function: hydroxymethylglutaryl-CoA synthase activity (IEA)
GO process: isoprenoid biosynthetic process (IEA)
GO component: mitochondrial inner membrane (IEA)
Domains: Hydroxymethylglutaryl-CoA synthase, eukaryotic; Hydroxymethylglutaryl-coenzyme A synthase C-terminal domain; Hydroxymethylglutaryl-coenzyme A synthase, N-terminal; Hydroxymethylglutaryl-coenzyme A synthase, active site; Thiolase-like; Thiolase-like, subgroup